Pathway figure: Visual Summary of Recent pUS27 Discoveries
Paper: Exploring pUS27: Insights into Its Role in HCMV Pathogenesis and Potential for Antiviral Strategies. Gage M. Connors, et al. Pathogens. 2025 Oct;14(10). PMC12566751, F1

Caption: Visual Summary of Recent pUS27 Discoveries. Part 1, cartoon illustration of pUS27 structure depicting occluded binding pocket. Part 2, Gαi weak binding affinity for pUS27. Part 3 depicts the signaling pathway for ARE-regulated CXCR4 expression levels. Part 4 shows the increased calcium flux regulated by pUS27s influence on CXCR4 signaling. Part 5, pUS27 increases CXCR4 internalization and slows cell surface recovery
